# Anagrelide (INN/BAN)
KEGG drug D07455

[Properties]
* Formula: C10H7Cl2N3O
* Exact mass: 254.9966
* Mol weight: 256.08

[Efficacy]
* Thrombocythemia treatment, Platelet aggregation inhibitor, Phosphodiesterase inhibitor

[Targets]
* PDE3

[Pathways of the targets]
* Purine metabolism (hsa00230)

[Metabolism]
* Enzyme: CYP1A1, CYP1A2

[Class]
* Cardiovascular agent
* DG01507  Phosphodiesterase III inhibitor
* Metabolizing enzyme substrate
* DG01891  CYP1A1 substrate
* DG01892  CYP1A2 substrate

[Classification]
* Anatomical Therapeutic Chemical (ATC) classification > L ANTINEOPLASTIC AND IMMUNOMODULATING AGENTS > L01 ANTINEOPLASTIC AGENTS > L01X OTHER ANTINEOPLASTIC AGENTS > L01XX Other antineoplastic agents > L01XX35 Anagrelide
* Drug groups > Cardiovascular agent > DG01507  Phosphodiesterase III inhibitor > DG00727  Anagrelide
* Drug groups > Metabolizing enzyme substrate > DG01891  CYP1A1 substrate > DG00727  Anagrelide
* Drug groups > Metabolizing enzyme substrate > DG01892  CYP1A2 substrate > DG00727  Anagrelide
* Target-based classification of drugs > Enzymes > Hydrolases (EC3) > Phosphodiesterases > PDE3
* New drug approvals in Europe [br08329.html] > European public assessment reports (EPAR) authorised medicine
* Drug metabolizing enzymes and transporters [br08309.html] > Drug metabolizing enzymes

[Comment]
* ATC code: L01XX35
* Chemical structure group: DG00727
* Product (DG00727): D10255<JP/US>

[Cross-references]
* CAS: 68475-42-3
* PubChem: 51091786
* PDB-CCD: J33[PDBj]
* LigandBox: D07455
* NIKKAJI: J18.596E
